EC 2.3.1.37: 5-aminolevulinate synthase (BRENDA) (part 6 of 6)
Reaction: succinyl-CoA + glycine = 5-aminolevulinate + CoA + CO2

Protein in Solanum tuberosum: studied in [Ramaswamy 1973]
Natural substrates and products in Solanum tuberosum: succinyl-CoA + glycine -> 5-aminolevulinate + CoA + CO2 (product: common intermediate in the biosynthesis of chlorophyll and heme) [Ramaswamy 1973]
Substrates and products in Solanum tuberosum: succinyl-CoA + glycine -> 5-aminolevulinate + CoA + CO2 [Ramaswamy 1973]
Cofactors in Solanum tuberosum: pyridoxal 5'-phosphate (required) [Ramaswamy 1973]; pyridoxal 5'-phosphate (activates) [Ramaswamy 1973]
Metals and ions in Solanum tuberosum: Mg2+ (activates) [Ramaswamy 1973]
Activators (+) in Solanum tuberosum: ATP (activates in assays with crude enzyme extracts) [Ramaswamy 1973]; CoA (activates) [Ramaswamy 1973]
Inhibitors (-) in Solanum tuberosum: chlorophyllide a [Ramaswamy 1973]; hemin [Ramaswamy 1973]; light (above 30 lux intensity) [Ramaswamy 1973]; pheophytin and chlorophyll are not inhibitory [Ramaswamy 1973]
Specific activity in Solanum tuberosum: EDTA required for the assay to inhibit 5-aminolevulinate dehydratase [Ramaswamy 1973]; 0.0057 µmol/min/mg (maximal enzyme activity after 3 weeks of storage of tubers at 0-15°C at 30 lux) [Ramaswamy 1973]
Source tissue in Solanum tuberosum: tuber (dim light and cold-stored, green skin peeling) [Ramaswamy 1973]
pH optimum in Solanum tuberosum: 7 [Ramaswamy 1973]
Temperature optimum in Solanum tuberosum: 15 °C [Ramaswamy 1973]
Thermal stability in Solanum tuberosum: room temperature, inactivation within 30 min [Ramaswamy 1973]
Storage in Solanum tuberosum: -30°C, complete loss of activity overnight [Ramaswamy 1973]

Protein in Penaeus vannamei: studied in [Pedrosa-Gerasmio 2020]
Natural substrates and products in Penaeus vannamei: succinyl-CoA + glycine -> 5-aminolevulinate + CoA + CO2 [Pedrosa-Gerasmio 2020]
Cofactors in Penaeus vannamei: pyridoxal 5'-phosphate [Pedrosa-Gerasmio 2020]
Expression in Penaeus vannamei: down-regulated (the enzyme expression decreases significantly with age in the hepatopancreas and intestine) [Pedrosa-Gerasmio 2020]; up-regulated (enzyme expressions is significantly increased in the stomach after Vibrio parahaemolyticus infection) [Pedrosa-Gerasmio 2020]
Localisation in Penaeus vannamei: mitochondrion [Pedrosa-Gerasmio 2020]
Source tissue in Penaeus vannamei: antenna [Pedrosa-Gerasmio 2020]; eye [Pedrosa-Gerasmio 2020]; gill [Pedrosa-Gerasmio 2020]; heart [Pedrosa-Gerasmio 2020]; hemocyte [Pedrosa-Gerasmio 2020]; hepatopancreas [Pedrosa-Gerasmio 2020]; intestine (highest expression) [Pedrosa-Gerasmio 2020]; lymphoid tissue [Pedrosa-Gerasmio 2020]; muscle [Pedrosa-Gerasmio 2020]; nerve [Pedrosa-Gerasmio 2020]; stomach [Pedrosa-Gerasmio 2020]
Names used in Penaeus vannamei: ALAS [Pedrosa-Gerasmio 2020]; aminolevulinic acid synthase [Pedrosa-Gerasmio 2020]

Protein in Propionibacterium freudenreichii subsp. shermanii: studied in [Jordan 1972]
Reaction and mechanism in Propionibacterium freudenreichii subsp. shermanii: succinyl-CoA + glycine = 5-aminolevulinate + CoA + CO2 (mechanism) [Jordan 1972]
Natural substrates and products in Propionibacterium freudenreichii subsp. shermanii: succinyl-CoA + glycine -> 5-aminolevulinate + CoA + CO2 (key enzyme in tetrapyrrole biosynthesis) [Jordan 1972]; succinyl-CoA + glycine -> 5-aminolevulinate + CoA + CO2 (rate-limiting enzyme of heme biosynthesis) [Jordan 1972]
Substrates and products in Propionibacterium freudenreichii subsp. shermanii: acetyl-CoA + glycine -> ? (at 2% the rate of the reaction with succinyl-CoA) [Jordan 1972]; alpha-glutamyl-CoA + glycine -> 6-amino-5-oxohexanoate + CoA + CO2 (at 9% the rate of the reaction with succinyl-CoA) [Jordan 1972]; succinyl-CoA + glycine => 5-aminolevulinate + CoA + CO2 (absolute requirement for glycine) [Jordan 1972]; succinyl-CoA-monomethyl ester + glycine -> 5-aminolevulinic acid methyl ester + CoA + CO2 (at 80% the rate of the reaction with succinyl-CoA) [Jordan 1972]
Cofactors in Propionibacterium freudenreichii subsp. shermanii: pyridoxal 5'-phosphate [Jordan 1972]
Inhibitors (-) in Propionibacterium freudenreichii subsp. shermanii: 2-oxoglutarate [Jordan 1972]; Aminomethylphosphonate [Jordan 1972]; ferroheme [Jordan 1972]; hemin [Jordan 1972]; hemoglobin [Jordan 1972]; metalloporphyrins (containing Co2+, Zn2+ or Mg2+) [Jordan 1972]; myoglobin [Jordan 1972]; pyruvate [Jordan 1972]
Specific activity in Propionibacterium freudenreichii subsp. shermanii: various tissues, overview [Jordan 1972]

Protein in Serratia plymuthica: studied in [Sato 1985a]; 2 isoenzymes: I, constitutive, and II, inducible related to bacteriochlorophyll formation and light conditions [Sato 1985b]
Substrates and products in Serratia plymuthica: succinyl-CoA + glycine -> 5-aminolevulinate + CoA + CO2 [Sato 1985a, Sato 1985b]
Cofactors in Serratia plymuthica: pyridoxal 5'-phosphate (required) [Sato 1985a]; pyridoxal 5'-phosphate [Sato 1985b]
Activators (+) in Serratia plymuthica: vitamin B12 (stimulates) [Sato 1985a]
Inhibitors (-) in Serratia plymuthica: hemin (no inhibition) [Sato 1985a]
KM in Serratia plymuthica: 0.00077 mM for pyridoxal 5'-phosphate [Sato 1985a]; 1.05 mM for glycine [Sato 1985a]
Specific activity in Serratia plymuthica: 0.35 µmol/min/mg (purified enzyme) [Sato 1985a]
Molecular weight in Serratia plymuthica: 97000 Da (gel filtration) [Sato 1985a]; 61000-64000 Da (isoenzyme II, gel filtration) [Sato 1985b]
pH optimum in Serratia plymuthica: 8 [Sato 1985a]
Temperature optimum in Serratia plymuthica: 37 °C (assay at) [Sato 1985a]
Stability in Serratia plymuthica: holoenzyme is more stable than apoenzyme [Sato 1985a]; pyridoxal 5'-phosphate stabilizes [Sato 1985a]
Storage in Serratia plymuthica: 4°C, 30 min, 50% loss of apoenzyme of Protaminobacter ruber [Sato 1985a]
Purification in Serratia plymuthica: partial purification, 2 isozymes [Sato 1985b]

Protein in Spinacia oleracea: studied in [Jordan 1972]
Reaction and mechanism in Spinacia oleracea: succinyl-CoA + glycine = 5-aminolevulinate + CoA + CO2 (mechanism) [Jordan 1972]
Natural substrates and products in Spinacia oleracea: succinyl-CoA + glycine -> 5-aminolevulinate + CoA + CO2 (key enzyme in tetrapyrrole biosynthesis) [Jordan 1972]; succinyl-CoA + glycine -> 5-aminolevulinate + CoA + CO2 (rate-limiting enzyme of heme biosynthesis) [Jordan 1972]
Substrates and products in Spinacia oleracea: acetyl-CoA + glycine -> ? (at 2% the rate of the reaction with succinyl-CoA) [Jordan 1972]; alpha-glutamyl-CoA + glycine -> 6-amino-5-oxohexanoate + CoA + CO2 (at 9% the rate of the reaction with succinyl-CoA) [Jordan 1972]; succinyl-CoA + glycine => 5-aminolevulinate + CoA + CO2 (absolute requirement for glycine) [Jordan 1972]; succinyl-CoA-monomethyl ester + glycine -> 5-aminolevulinic acid methyl ester + CoA + CO2 (at 80% the rate of the reaction with succinyl-CoA) [Jordan 1972]
Cofactors in Spinacia oleracea: pyridoxal 5'-phosphate [Jordan 1972]
Inhibitors (-) in Spinacia oleracea: 2-oxoglutarate [Jordan 1972]; Aminomethylphosphonate [Jordan 1972]; ferroheme [Jordan 1972]; hemin [Jordan 1972]; hemoglobin [Jordan 1972]; metalloporphyrins (containing Co2+, Zn2+ or Mg2+) [Jordan 1972]; myoglobin [Jordan 1972]; pyruvate [Jordan 1972]

Protein in Rhodobacter capsulatus: studied in [Ferreira 1995b, Honda 2018]; hemA (P18079) [Astner 2005, Na 2018b]
Natural substrates and products in Rhodobacter capsulatus: succinyl-CoA + glycine -> 5-aminolevulinate + CoA + CO2 [Honda 2018, Na 2018b]
Cofactors in Rhodobacter capsulatus: pyridoxal 5'-phosphate [Ferreira 1995b, Honda 2018, Na 2018b]
Function in Rhodobacter capsulatus: physiological function (coexpression of the enzyme improves the heterologous production of cytochrome P450, CYP119, from Sulfolobus acidocaldarius in Escherichia coli) [Honda 2018]
Subunits in Rhodobacter capsulatus: x * 43600, calculated from amino acid sequence [Honda 2018]; homodimer [Na 2018b]
Molecular weight in Rhodobacter capsulatus: amino acid sequence alignment [Ferreira 1995b]
Crystal structure in Rhodobacter capsulatus: hanging drop vapor diffusion, crystal structure of full-length homodimeric enzyme binding its cofactor pyridoxal 5'-phosphate at 2.1 A, and structures of the enzyme in complex with the substrates glycine or succinyl-coenzyme A at 2.7 A and 2.8 A, respectivel [Astner 2005]
Cloning in Rhodobacter capsulatus: expression in Escherichia coli [Astner 2005]; expressed in Escherichia coli Rosetta 2 (DE3) cells [Honda 2018]
Names used in Rhodobacter capsulatus: 5-aminolevulinic acid synthase [Honda 2018]; ALAS [Honda 2018, Na 2018b]; hemA [Na 2018b]

Protein in Plasmodium falciparum: studied in [Varadharajan 2002]
Natural substrates and products in Plasmodium falciparum: succinyl-CoA + glycine -> 5-aminolevulinate + CoA + CO2 [Varadharajan 2002]
Inhibitors (-) in Plasmodium falciparum: aminomalonate (weak) [Varadharajan 2002]; ethanolamine [Varadharajan 2002]; hemin (inhibition of the import of the enzyme into the mitochondrial matrix) [Varadharajan 2002]
KM in Plasmodium falciparum: 0.1 mM for succinyl-CoA (recombinant enzyme) [Varadharajan 2002]; 50 mM for glycine (recombinant enzyme) [Varadharajan 2002]
Localisation in Plasmodium falciparum: mitochondrion [Varadharajan 2002]
Source tissue in Plasmodium falciparum: import into mitochondria [Varadharajan 2002]
Subunits in Plasmodium falciparum: x * 63000, about, SDS-PAGE [Varadharajan 2002]
Molecular weight in Plasmodium falciparum: 63000 Da (x * 63000, about, SDS-PAGE) [Varadharajan 2002]; 158000 Da (gel filtration) [Varadharajan 2002]
Cloning in Plasmodium falciparum: expression in Escherichia coli [Varadharajan 2002]
Application in Plasmodium falciparum: pharmacology (enzyme is a target for drug development because of its immunological and inhibitor specificity) [Varadharajan 2002]

Protein in Oncorhynchus mykiss: 2 enzyme forms in cytosol and mitochondria [Fernandez 1987]
Substrates and products in Oncorhynchus mykiss: succinyl-CoA + glycine -> 5-aminolevulinate + CoA + CO2 [Fernandez 1987]
Cofactors in Oncorhynchus mykiss: pyridoxal 5'-phosphate [Fernandez 1987]
Localisation in Oncorhynchus mykiss: cytosol (minor activity) [Fernandez 1987]; mitochondrion (major activity) [Fernandez 1987]
Source tissue in Oncorhynchus mykiss: liver [Fernandez 1987]
Molecular weight in Oncorhynchus mykiss: 70000 Da (mitochondrial enzyme, cytosolic enzyme is a precursor of the mitochondrial enzyme) [Fernandez 1987]; 110000 Da (cytosolic enzyme, is a precursor of the mitochondrial enzyme) [Fernandez 1987]
pH optimum in Oncorhynchus mykiss: 7.5 [Fernandez 1987]

Protein in Xenopus laevis: alas2.L (Q68F30) (gene Xalas2) [Ogawa-Otomo 2015]
Function in Xenopus laevis: physiological function (aminolevulinate synthase 2 mediates erythrocyte differentiation by regulating larval globin expression during Xenopus primary hematopoiesis) [Ogawa-Otomo 2015]
Source tissue in Xenopus laevis: blood vessel (Xalas2 expression is observed in the aortic arch near the heart and posterior condylar vein) [Ogawa-Otomo 2015]; erythrocyte (Xalas2 is expressed in circulating erythrocytes) [Ogawa-Otomo 2015]; larva [Ogawa-Otomo 2015]; the enzyme is first expressed in primitive erythroid cells during primary hematopoiesis before transcription of embryonic globin and is not detected in the dorsolateral plate during secondary hematopoiesis [Ogawa-Otomo 2015]
Cloning in Xenopus laevis: gene Xalas2, DNA and amino acid sequence determination and analysis, sequence comparisons and expression analysis, expression of Myc-tagged wild-type and mutant enzymes in frog embryos via plasmid injection into 2-cell-stage embryos [Ogawa-Otomo 2015]
Names used in Xenopus laevis: ALAS2 [Ogawa-Otomo 2015]; aminolevulinate synthase 2 [Ogawa-Otomo 2015]

Protein in Drosophila melanogaster: studied in [Shaik 2012]
Cofactors in Drosophila melanogaster: pyridoxal 5'-phosphate [Shaik 2012]
Function in Drosophila melanogaster: malfunction (mutation in Alas gena cause massive water loss. The cuticle of alas mutant larvae detaches from the epidermis and its basal region is frayed. Reduction of Alas function results in weakening of the extracellular dityrosines network in the cuticle. Alas activity, which initiates heme biosynthesis in the mitochondrion, might be needed for the formation of a dityrosine-based barrier that confers resistance to the internal hydrostatic pressure protecting both the cuticle from transcellular infiltration of body fluid and the animal from dehydration) [Shaik 2012]
Localisation in Drosophila melanogaster: mitochondrion [Shaik 2012]
Source tissue in Drosophila melanogaster: larva [Shaik 2012]
Subunits in Drosophila melanogaster: homodimer [Shaik 2012]
Names used in Drosophila melanogaster: ALAS [Shaik 2012]; sigma-aminolevulinate synthase [Shaik 2012]

Protein in Agrobacterium tumefaciens: studied in [Ferreira 1995b, Lin 2009, Liu 2009]
Cofactors in Agrobacterium tumefaciens: pyridoxal 5'-phosphate [Ferreira 1995b]
Inhibitors (-) in Agrobacterium tumefaciens: not inhibitory: D-glucose, D-fructose, D-xylose, D-mannose, L-arabinose, D-galactose, lactose, sucrose and maltose [Lin 2009]
Molecular weight in Agrobacterium tumefaciens: amino acid sequence alignment [Ferreira 1995b]
Cloning in Agrobacterium tumefaciens: expression in Escherichia coli [Lin 2009, Liu 2009]
Application in Agrobacterium tumefaciens: synthesis (by expression in Escherichia coli Rosetta and combining D-xylose as a inhibitor for 5-aminolevulinate dehydratase with D-glucose in fed-batch culture and based on the optimal culture system, the yield of 5-aminolevulinate achieved is 7.3 g/l or 56 mM under the appropriate conditions) [Lin 2009]; synthesis (in Escherichia coli expressing 5-aminolevulinate synthase, increasing D-glucose concentration in culture enhances final cell density and 5-aminolevulinate yield and simultaneously decreases the activities of 5-aminolevulinate synthase and 5-aminolevulinate dehydratase. The inhibitory effect of D-glucose on 5-aminolevulinate synthase activity is relieved with the metabolism of D-glucose. A final extracellular 5-aminolevulinate concentration of 3.1 g/l can be reached by feeding with D-glucose) [Liu 2009]

Protein in Acidipropionibacterium acidipropionici: studied in [Kiatpapan 2011]
Substrates and products in Acidipropionibacterium acidipropionici: succinyl-CoA + glycine -> 5-aminolevulinate + CoA + CO2 [Kiatpapan 2011]
Cofactors in Acidipropionibacterium acidipropionici: pyridoxal 5'-phosphate [Kiatpapan 2011]
pH optimum in Acidipropionibacterium acidipropionici: 7 (assay at) [Kiatpapan 2011]
Application in Acidipropionibacterium acidipropionici: biotechnology (Propionibacterium acidipropionici TISTR442 produce the highest amount of 5-aminolevulinic acid (ALA) when cultivated in medium supplemented with glycine at 18 g/l. This optimal condition for ALA production via the addition of glycine provides an easy and low-cost technique for themass cultivation of Propionibacterium acidipropionici) [Kiatpapan 2011]
Names used in Acidipropionibacterium acidipropionici: 5-aminolevulinate synthase [Kiatpapan 2011]; ALA [Kiatpapan 2011]

Protein in Novispirillum itersonii: studied in [Jordan 1972]
Natural substrates and products in Novispirillum itersonii: succinyl-CoA + glycine -> 5-aminolevulinate + CoA + CO2 (key enzyme in tetrapyrrole biosynthesis) [Jordan 1972]
Substrates and products in Novispirillum itersonii: succinyl-CoA + glycine => 5-aminolevulinate + CoA + CO2 [Jordan 1972]
Cofactors in Novispirillum itersonii: pyridoxal 5'-phosphate [Jordan 1972]
Specific activity in Novispirillum itersonii: various tissues, overview [Jordan 1972]

Protein in Bradyrhizobium japonicum: studied in [Ferreira 1995b, Jung 2008]
Cofactors in Bradyrhizobium japonicum: pyridoxal 5'-phosphate [Ferreira 1995b]
Molecular weight in Bradyrhizobium japonicum: amino acid sequence alignment [Ferreira 1995b]
Cloning in Bradyrhizobium japonicum: expression in Oryza sativa [Jung 2008]
Application in Bradyrhizobium japonicum: agriculture (with high irradiance, transgenic rice lines P5 and P14 expressing 5-aminolevulinate synthase show a decrease in contents of chlorophyll and the chloroplast-encoded gene psbA mRNA, whereas a decrease in light-harvesting Chl-binding proteins is observed only in P14. These effects are not observed in the wild-type or all of the lines treated with low irradiance. High irradiance results in a greater decrease in the quantum yield of photosystem 2 and a greater increase in nonphotochemical quenching in the transgenic lines, particularly in P14. Photoprotective zeaxanthin contents increase at high irradiance, even though carotenoid contents are lower in the transgenic lines. When exposed to high irradiance, superoxide dismutase greatly increased in transgenic lines P5 and P14, but peroxidase and glutathione reductase increases only in P14, in which more photodynamic damage occurrs) [Jung 2008]

Protein in Euglena gracilis: studied in [Ferreira 1995b]
Reaction and mechanism in Euglena gracilis: succinyl-CoA + glycine = 5-aminolevulinate + CoA + CO2 (mechanism) [Ferreira 1995b]
Substrates and products in Euglena gracilis: succinyl-CoA + glycine -> 5-aminolevulinate + CoA + CO2 (absolutely specific for glycine) [Ferreira 1995b]
Cofactors in Euglena gracilis: pyridoxal 5'-phosphate (required) [Ferreira 1995b]

Protein in Aspergillus nidulans: studied in [Ferreira 1995b]
Cofactors in Aspergillus nidulans: pyridoxal 5'-phosphate [Ferreira 1995b]
Molecular weight in Aspergillus nidulans: amino acid sequence alignment [Ferreira 1995b]

Protein in Cereibacter sphaeroides Y: Y [Clement-Metral 1975, Fanica-Gaignier 1973a, Fanica-Gaignier 1973b]
Substrates and products in Cereibacter sphaeroides Y: succinyl-CoA + glycine -> 5-aminolevulinate + CoA + CO2 [Clement-Metral 1975, Fanica-Gaignier 1973a, Fanica-Gaignier 1973b]

Protein in Sinorhizobium meliloti: studied in [Ferreira 1995b]
Cofactors in Sinorhizobium meliloti: pyridoxal 5'-phosphate [Ferreira 1995b]

Protein in Rhodopseudomonas palustris KUGB306: hemA (Q6RVB3) [Choi 2004]
Substrates and products in Rhodopseudomonas palustris KUGB306: succinyl-CoA + glycine -> 5-aminolevulinate + CoA + CO2 [Choi 2004]

Protein in Rhodobacter capsulatus ATCC BAA-309: hemA (P18079) [Na 2018b]
Natural substrates and products in Rhodobacter capsulatus ATCC BAA-309: succinyl-CoA + glycine -> 5-aminolevulinate + CoA + CO2 [Na 2018b]

Protein in Cereibacter sphaeroides ATCC17023: hemA (Q04512) (isolate 2.4.1) [Stoian 2018]
Natural substrates and products in Cereibacter sphaeroides ATCC17023: succinyl-CoA + glycine -> 5-aminolevulinate + CoA + CO2 [Stoian 2018]

Protein in Cereibacter sphaeroides ATCC17025: isolate 2.4.3 [Stoian 2018]
Natural substrates and products in Cereibacter sphaeroides ATCC17025: succinyl-CoA + glycine -> 5-aminolevulinate + CoA + CO2 [Stoian 2018]

Protein in Cereibacter sphaeroides ATCC17029: isolate 2.4.9 [Stoian 2018]
Natural substrates and products in Cereibacter sphaeroides ATCC17029: succinyl-CoA + glycine -> 5-aminolevulinate + CoA + CO2 [Stoian 2018]

Protein in Caulobacter vibrioides CB15: CC_1355 (Q9A8J8) [Ikushiro 2018]
Natural substrates and products in Caulobacter vibrioides CB15: succinyl-CoA + glycine -> 5-aminolevulinate + CoA + CO2 [Ikushiro 2018]

Protein in no activity in Chromatium sp.: studied in [Jordan 1972]

Protein in Rattus norvegicus Sprague-Dawley: Sprague-Dawley [Tahara 2007]

References:
[Ramaswamy 1973] Ramaswamy, N.K.; Madhusudanan Nair, P. delta-Aminolevulinic acid synthetase from cold-stored potatoes (1973), Biochim. Biophys. Acta, 293, 269-277.
[Fernandez 1987] Fernandez, J.; Gonzalez, O.; Martin, M.; Amil, M.R. Trout (Salmo gairdenri R.) liver 5-aminolevulinate synthetase (1987), Comp. Biochem. Physiol. B, 86, 245-249.
[Jordan 1972] Jordan, P.M.; Shemin, D. delta-Aminolevulinic acid synthetase (1972), The Enzymes, 3rd Ed. (Boyer, P. D. , ed. ), 7, 339-356.
[Clement-Metral 1975] Clement-Metral, J.D.; Fanica-Gaignier, M. 5-Aminolevulinic-acid synthetases from Rhodopseudomonas spheroides Y. Comparison of the purification and properties of enzymes extracted from bacteria grown in different iron concentrations (1975), Eur. J. Biochem., 59, 73-77.
[Sato 1985a] Sato, K.; Ishida, K.; Mutsushika, O.; Shimizu, S. Purification and some properties of delta-aminolevulinate acid synthases from Protaminobacter ruber and Rhodopseudomonas speroides (1985), Agric. Biol. Chem., 49, 3415-3421.
[Sato 1985b] Sato, K.; Ishida, K.; Shirai, M.; Shimizu, S. Occurence and some properties of two types of delta-amino levulinic acid synthase in a facultative methylotoph, Protaminobacter ruber (1985), Agric. Biol. Chem., 49, 3423-3428.
[Fanica-Gaignier 1973a] Fanica-Gaignier, M.; Clement-Metral, J. 5-Aminolevulinic-acid synthetase of Rhodopseudomonas spheroides Y. Purification and some properties (1973), Eur. J. Biochem., 40, 13-18.
[Fanica-Gaignier 1973b] Fanica-Gaignier, M.; Clement-Metral, J. 5-Aminolevulinic-acid synthetase of Rhodopseudomonas spheroides Y. Kinetic mechanism and inhibition by ATP (1973), Eur. J. Biochem., 40, 19-24.
[Ferreira 1995b] Ferreira, G.C.; Gong, J. 5-Aminolevulinate synthase and the first step of heme biosynthesis (1995), J. Bioenerg. Biomembr., 27, 151-159.
[Varadharajan 2002] Varadharajan, S.; Dhanasekaran, S.; Bonday, Z.Q.; Rangarajan, P.N.; Padmanaban, G. Involvement of delta-aminolevulinate synthase encoded by the parasite gene in de novo heme synthesis by Plasmodium falciparum (2002), Biochem. J., 367, 321-327.
[Choi 2004] Choi, H.P.; Hong, J.W.; Rhee, K.H.; Sung, H.C. Cloning, expression, and characterization of 5-aminolevulinic acid synthase from Rhodopseudomonas palustris KUGB306 (2004), FEMS Microbiol. Lett., 236, 175-181.
[Astner 2005] Astner, I.; Schulze, J.O.; van den Heuvel, J.; Jahn, D.; Schubert, W.D.; Heinz, D.W. Crystal structure of 5-aminolevulinate synthase, the first enzyme of heme biosynthesis, and its link to XLSA in humans (2005), EMBO J., 24, 3166-3177.
[Tahara 2007] Tahara, T.; Tanaka, M.; Nozaki, S.; Jin, G.; Onoe, H.; Watanabe, Y. Decrease of hepatic delta-aminolevulinate dehydratase activity in an animal model of fatigue (2007), Biochem. Biophys. Res. Commun., 353, 1068-1073.
[Lin 2009] Lin, J.; Fu, W.; Cen, P. Characterization of 5-aminolevulinate synthase from Agrobacterium radiobacter, screening new inhibitors for 5-aminolevulinate dehydratase from Escherichia coli and their potential use for high 5-aminolevulinate production (2009), Biores. Technol., 100, 2293-2297.
[Liu 2009] Liu, X.; Wang, L.; Wang, Y.; Cai, L. d-Glucose enhanced 5-aminolevulinic acid production in recombinant Escherichia coli culture (2009), Appl. Biochem. Biotechnol., 160, 822-830.
[Jung 2008] Jung, S.; Back, K.; Yang, K.; Kuk, Y.; Chon, S. Defence response produced during photodynamic damage in transgenic rice overexpressing 5-aminolevulinic acid synthase (2008), Photosynthetica, 46, 3-9.
[Shaik 2012] Shaik, K.S.; Meyer, F.; Vazquez, A.V.; Floetenmeyer, M.; Cerdan, M.E.; Moussian, B. Sigma-Aminolevulinate synthase is required for apical transcellular barrier formation in the skin of the Drosophila larva (2012), Eur. J. Cell Biol., 91, 204-215.
[Kiatpapan 2011] Kiatpapan, P.; Phonghatsabun, M.; Yamashita, M.; Murooka, Y.; Panbangred, W. Production of 5-aminolevulinic acid by Propionibacterium acidipropionici TISTR442 (2011), J. Biosci. Bioeng., 111, 425-428.
[Ogawa-Otomo 2015] Ogawa-Otomo, A.; Kurisaki, A.; Ito, Y. Aminolevulinate synthase 2 mediates erythrocyte differentiation by regulating larval globin expression during Xenopus primary hematopoiesis (2015), Biochem. Biophys. Res. Commun., 456, 476-481.
[Honda 2018] Honda, Y.; Nanasawa, K.; Fujii, H. Coexpression of 5-aminolevulinic acid synthase gene facilitates heterologous production of thermostable cytochrome P450, CYP119, in holo form in Escherichia coli (2018), ChemBioChem, 19, 2156-2159 .
[Pedrosa-Gerasmio 2020] Pedrosa-Gerasmio, I.R.; Kondo, H.; Hirono, I. Molecular cloning, characterization and gene expression analysis of aminolevulinic acid synthase in Litopenaeus vannamei (2020), Gene, 736, 144421 .
[Na 2018b] Na, I.; DeForte, S.; Stojanovski, B.M.; Ferreira, G.C.; Uversky, V.N. Molecular dynamics analysis of the structural and dynamic properties of the functionally enhanced hepta-variant of mouse 5-aminolevulinate synthase (2018), J. Biomol. Struct. Dyn., 36, 152-165 .
[Stoian 2018] Stoian, N.; Kaganjo, J.; Zeilstra-Ryalls, J. Resolving the roles of the Rhodobacter sphaeroides HemA and HemT 5-aminolevulinic acid synthases (2018), Mol. Microbiol., 110, 1011-1029 .
[Ikushiro 2018] Ikushiro, H.; Nagami, A.; Takai, T.; Sawai, T.; Shimeno, Y.; Hori, H.; Miyahara, I.; Kamiya, N.; Yano, T. Heme-dependent inactivation of 5-aminolevulinate synthase from Caulobacter crescentus (2018), Sci. Rep., 8, 14228 .